Participants:
- L-threitol: CHEBI:42090; formula C4H10O4, charge 0; SMILES OC[C@H](O)[C@@H](O)CO
- NAD(+) [NAD(1−)]: CHEBI:57540; formula C21H26N7O14P2, charge -1; SMILES NC(=O)c1ccc[n+]([C@@H]2O[C@H](COP(=O)([O-])OP(=O)([O-])OC[C@H]3O[C@@H](n4cnc5c(N)ncnc54)[C@H](O)[C@@H]3O)[C@@H](O)[C@H]2O)c1
- L-erythrulose: CHEBI:27913; formula C4H8O4, charge 0; SMILES O=C(CO)[C@@H](O)CO
- NADH [NADH(2−)]: CHEBI:57945; formula C21H27N7O14P2, charge -2; SMILES NC(=O)C1=CN([C@@H]2O[C@H](COP(=O)([O-])OP(=O)([O-])OC[C@H]3O[C@@H](n4cnc5c(N)ncnc54)[C@H](O)[C@@H]3O)[C@@H](O)[C@H]2O)C=CC1
- H(+) [hydron]: CHEBI:15378; formula H, charge 1; SMILES [H+]
Reaction SMILES (left to right): OC[C@H](O)[C@@H](O)CO.NC(=O)C1=CC=C[N+]([C@@H]2O[C@H](COP(=O)([O-])OP(=O)([O-])OC[C@H]3O[C@@H](N4C=NC5=C4N=CN=C5N)[C@H](O)[C@@H]3O)[C@@H](O)[C@H]2O)=C1>>O=C(CO)[C@@H](O)CO.NC(=O)C1=CN([C@@H]2O[C@H](COP(=O)([O-])OP(=O)([O-])OC[C@H]3O[C@@H](N4C=NC5=C4N=CN=C5N)[C@H](O)[C@@H]3O)[C@@H](O)[C@H]2O)C=CC1.[H+]
Status: approved, chemically balanced.

Enzymes curated in Swiss-Prot (2 proteins, 2 organisms):
- Homo sapiens (Human): SORD, Sorbitol dehydrogenase (Q00796; experimental; PMID:3365415)
- Mycolicibacterium smegmatis (strain ATCC 700084 / mc(2)155) (Mycobacterium smegmatis): eltD, Erythritol/L-threitol dehydrogenase (A0QXD8; experimental; PMID:26560079)

Literature: PMID:26560079

These participants make up RHEA:48760: L-threitol + NAD(+) = L-erythrulose + NADH + H(+)
Gene Ontology function: GO:0004022 alcohol dehydrogenase (NAD+) activity
Cross-references: MetaCyc RXN-17764
Specific form of: a secondary alcohol + NAD(+) = a ketone + NADH + H(+) (RHEA:10740)
